Non-Cell Autonomous and Epigenetic Mechanisms of Huntington’s Disease
Non-Cell Autonomous and Epigenetic Mechanisms of Huntington’s Disease. Chaebin Kim, et al. Int J Mol Sci. 2021 Nov;22(22):12499. PMC8617801, F2

Oligodendrocyte dysfunction in HD. In the first pathway, full-length MYRF is self-cleaved to nMYRF which detaches from ER and is translocated to the nucleus to regulate the expression of myelin related genes. In HD, N-terminal mHTT binds nMYRF causing abnormal binding of nMYRF and deficit myelin genes expression. Second pathway shows inhibition of PGC-1α expression by interference of mHTT in co-binding of CREB and TAF4, leading to reduced activity in the cholesterol biosynthesis pathway and myelination deficit. Created with BioRender.com.

Candidate Homo sapiens genes, from OCR of the figure and alias matching: CREB1, CREB3, CREB5, CREB3L1, CREB3L2, CREB3L3, CREB3L4, CREM, ATF1, ATF2, TAF4, PPARGC1A, MBP, MBL2, PRG2, TNFSF13B
